Reaction catalysed:
- geranylgeranyl diphosphate + L-cysteinyl-[protein] = S-geranylgeranyl-L-cysteinyl-[protein] + diphosphate
Rhea reactions: geranylgeranyl diphosphate + L-cysteinyl-[protein] = S-geranylgeranyl-L-cysteinyl-[protein] + diphosphate (RHEA:21240)
Cofactors recorded on its proteins: Zn(2+) (11), Mg(2+) (1)

Swiss-Prot proteins (23 in 12 organisms):
- Arabidopsis thaliana (Mouse-ear cress): RGTB1 (Q84J75), RGTA1 (Q8VYB7), RGTA2 (Q9FJ32), RGTB2 (Q9LHL5)
- Bos taurus (Bovine): RABGGTA (Q5EA80), RABGGTB (Q5E9B3)
- Caenorhabditis elegans: ggtb-1 (P41992)
- Candida albicans (Yeast): BET4 (O93829), BET2 (O93830)
- Dictyostelium discoideum (Social amoeba): rabggta (Q55DQ4), rabggtb (B0G172)
- Homo sapiens (Human): RABGGTA (Q92696), RABGGTB (P53611)
- Mus musculus (Mouse): Rabggta (Q9JHK4), Rabggtb (P53612)
- Pongo abelii (Sumatran orangutan) (Pongo pygmaeus abelii): RABGGTA (Q5NVK5)
- Rattus norvegicus (Rat): Rabggta (Q08602), Rabggtb (Q08603)
- Saccharomyces cerevisiae (strain ATCC 204508 / S288c) (Baker's yeast): BET4 (Q00618), BET2 (P20133)
- Schizosaccharomyces pombe (strain 972 / ATCC 24843) (Fission yeast): bet4 (O94412), ptb1 (P46960)
- Sus scrofa (Pig): RABGGTA (A5A779)

This is EC 2.5.1.60, protein geranylgeranyltransferase type II.
Other names: GGTaseII; Rab geranylgeranyltransferase; RabGGTase; type II protein geranyl-geranyltransferase
Class: Transferases (EC 2.-.-.-) > Transferring alkyl or aryl groups, other than methyl groups (EC 2.5.-.-) > Transferring alkyl or aryl groups, other than methyl groups (EC 2.5.1.-)
Comments:
- This enzyme, along with EC 2.5.1.58 and EC 2.5.1.59, constitutes the protein prenyltransferase family of enzymes.
- Attaches geranylgeranyl groups to two C-terminal cysteines in Ras-related GTPases of a single family, the Rab family (Ypt/Sec4 in lower eukaryotes) that terminate in XXCC, XCXC and CCXX motifs.
- Reaction is entirely dependent on the Rab substrate being bound to Rab escort protein (REP).
- Post-translational modification with the geranylgeranyl moiety is essential for Rab GTPases to be able to control the processes of membrane docking and fusion.
